MNXR154912: reaction in the MetaNetX namespace

Reaction: 4-Hydroxyphenylacetylglycine (MNXM1093196) + CoA (MNXM727276) = glycine (MNXM29) + 4 Hydroxyphenylacetyl CoA (MNXM735079)
Not balanced or not checked.
Compounds:
- 4-Hydroxyphenylacetylglycine (MNXM1093196; biggM:hpa4gly)
- CoA (MNXM727276; chebi:57287), C21H32N7O16P3S, charge -4, SMILES CC(C)(COP(=O)([O-])OP(=O)([O-])OC[C@H]1O[C@@H](N2C=NC3=C2N=CN=C3N)[C@H](O)[C@@H]1OP(=O)([O-])[O-])[C@@H](O)C(=O)NCCC(=O)NCCS
- glycine (MNXM29; chebi:57305), C2H5NO2, charge 0, SMILES [NH3+]CC(=O)[O-]
- 4 Hydroxyphenylacetyl CoA (MNXM735079; biggM:hphaccoa)

The same reaction in each source database:
- BiGG BKCT: Coenzyme A + 4-Hydroxyphenylacetylglycine = Glycine + 4 Hydroxyphenylacetyl CoA C29H42N7O18P3S
